Experimental Subsystems (part 2 of 2)

ModelSEED model template for Gram-positive bacteria, version 7. Each reaction is followed by the functional roles that bring it into a model.

24 CDPglycerol + Diglucosyl-1,2 dipalmitoylglycerol <=> 24 CMP + 24 H+ + Palmitoyllipoteichoic acid (n=24), linked, unsubstituted (rxn10289; conditional)
  requires: CDP-glycerol:poly(glycerophosphate) glycerophosphotransferase (EC 2.7.8.12)
24 UDP-N-acetylglucosamine + Palmitoyllipoteichoic acid (n=24), linked, unsubstituted <=> 24 UDP + Palmitoyllipoteichoic acid (n=24), linked, N-acetyl-D-glucosamine (rxn10307; conditional)
  requires: Undecaprenyl-phosphate N-acetylglucosaminyl 1-phosphate transferase (EC 2.7.8.-) OR Undecaprenyl-phosphate alpha-N-acetylglucosaminyl 1-phosphate transferase (EC 2.7.8.33)
24 CDPglycerol + Diglucosyl-1,2 dimyristoylglycerol <=> 24 CMP + 24 H+ + Myristoyllipoteichoic acid (n=24), linked, unsubstituted (rxn10290; conditional)
  requires: CDP-glycerol:poly(glycerophosphate) glycerophosphotransferase (EC 2.7.8.12)
24 UDP-N-acetylglucosamine + Myristoyllipoteichoic acid (n=24), linked, unsubstituted <=> 24 UDP + Myristoyllipoteichoic acid (n=24), linked, N-acetyl-D-glucosamine (rxn10308; conditional)
  requires: Undecaprenyl-phosphate N-acetylglucosaminyl 1-phosphate transferase (EC 2.7.8.-) OR Undecaprenyl-phosphate alpha-N-acetylglucosaminyl 1-phosphate transferase (EC 2.7.8.33)
24 CDPglycerol + Diglucosyl-1,2 distearoylglycerol <=> 24 CMP + 24 H+ + Stearoyllipoteichoic acid (n=24), linked, unsubstituted (rxn10291; conditional)
  requires: CDP-glycerol:poly(glycerophosphate) glycerophosphotransferase (EC 2.7.8.12)
24 UDP-N-acetylglucosamine + Stearoyllipoteichoic acid (n=24), linked, unsubstituted <=> 24 UDP + Stearoyllipoteichoic acid (n=24), linked, N-acetyl-D-glucosamine (rxn10309; conditional)
  requires: Undecaprenyl-phosphate N-acetylglucosaminyl 1-phosphate transferase (EC 2.7.8.-) OR Undecaprenyl-phosphate alpha-N-acetylglucosaminyl 1-phosphate transferase (EC 2.7.8.33)
24 CDPglycerol + Diglucosyl-1,2 diisoheptadecanoylglycerol <=> 24 CMP + 24 H+ + Isoheptadecanoyllipoteichoic acid (n=24), linked, unsubstituted (rxn10292; conditional)
  requires: CDP-glycerol:poly(glycerophosphate) glycerophosphotransferase (EC 2.7.8.12)
24 UDP-N-acetylglucosamine + Isoheptadecanoyllipoteichoic acid (n=24), linked, unsubstituted <=> 24 UDP + Isoheptadecanoyllipoteichoic acid (n=24), linked, N-acetyl-D-glucosamine (rxn10310; conditional)
24 CDPglycerol + Diglucosyl-1,2 dianteisoheptadecanoylglycerol <=> 24 CMP + 24 H+ + Anteisoheptadecanoyllipoteichoic acid (n=24), linked, unsubstituted (rxn10293; conditional)
  requires: CDP-glycerol:poly(glycerophosphate) glycerophosphotransferase (EC 2.7.8.12)
24 UDP-N-acetylglucosamine + Anteisoheptadecanoyllipoteichoic acid (n=24), linked, unsubstituted <=> 24 UDP + Anteisoheptadecanoyllipoteichoic acid (n=24), linked, N-acetyl-D-glucosamine (rxn10311; conditional)
24 CDPglycerol + Diglucosyl-1,2 diisotetradecanoylglycerol <=> 24 CMP + 24 H+ + Isotetradecanoyllipoteichoic acid (n=24), linked, unsubstituted (rxn10294; conditional)
  requires: CDP-glycerol:poly(glycerophosphate) glycerophosphotransferase (EC 2.7.8.12)
24 UDP-N-acetylglucosamine + Isotetradecanoyllipoteichoic acid (n=24), linked, unsubstituted <=> 24 UDP + Isotetradecanoyllipoteichoic acid (n=24), linked, N-acetyl-D-glucosamine (rxn10312; conditional)
  requires: Undecaprenyl-phosphate N-acetylglucosaminyl 1-phosphate transferase (EC 2.7.8.-) OR Undecaprenyl-phosphate alpha-N-acetylglucosaminyl 1-phosphate transferase (EC 2.7.8.33)
24 CDPglycerol + Diglucosyl-1,2 diisopentadecanoylglycerol <=> 24 CMP + 24 H+ + Isopentadecanoyllipoteichoic acid (n=24), linked, unsubstituted (rxn10295; conditional)
  requires: CDP-glycerol:poly(glycerophosphate) glycerophosphotransferase (EC 2.7.8.12)
24 UDP-N-acetylglucosamine + Isopentadecanoyllipoteichoic acid (n=24), linked, unsubstituted <=> 24 UDP + Isopentadecanoyllipoteichoic acid (n=24), linked, N-acetyl-D-glucosamine (rxn10313; conditional)
  requires: Undecaprenyl-phosphate N-acetylglucosaminyl 1-phosphate transferase (EC 2.7.8.-) OR Undecaprenyl-phosphate alpha-N-acetylglucosaminyl 1-phosphate transferase (EC 2.7.8.33)
24 CDPglycerol + Diglucosyl-1,2 dianteisopentadecanoylglycerol <=> 24 CMP + 24 H+ + Anteisopentadecanoyllipoteichoic acid (n=24), linked, unsubstituted (rxn10296; conditional)
  requires: CDP-glycerol:poly(glycerophosphate) glycerophosphotransferase (EC 2.7.8.12)
24 UDP-N-acetylglucosamine + Anteisopentadecanoyllipoteichoic acid (n=24), linked, unsubstituted <=> 24 UDP + Anteisopentadecanoyllipoteichoic acid (n=24), linked, N-acetyl-D-glucosamine (rxn10314; conditional)
  requires: Undecaprenyl-phosphate N-acetylglucosaminyl 1-phosphate transferase (EC 2.7.8.-) OR Undecaprenyl-phosphate alpha-N-acetylglucosaminyl 1-phosphate transferase (EC 2.7.8.33)
24 CDPglycerol + Diglucosyl-1,2 diisohexadecanoylglycerol <=> 24 CMP + 24 H+ + Isohexadecanoyllipoteichoic acid (n=24), linked, unsubstituted (rxn10297; conditional)
  requires: CDP-glycerol:poly(glycerophosphate) glycerophosphotransferase (EC 2.7.8.12)
24 UDP-N-acetylglucosamine + Isohexadecanoyllipoteichoic acid (n=24), linked, unsubstituted <=> 24 UDP + Isohexadecanoyllipoteichoic acid (n=24), linked, N-acetyl-D-glucosamine (rxn10315; conditional)
  requires: Undecaprenyl-phosphate N-acetylglucosaminyl 1-phosphate transferase (EC 2.7.8.-) OR Undecaprenyl-phosphate alpha-N-acetylglucosaminyl 1-phosphate transferase (EC 2.7.8.33)
NAD + 6-Phospho-D-gluconate => NADH + CO2 + D-Ribulose5-phosphate (rxn11040; conditional)
  requires: 6-phosphogluconate dehydrogenase, decarboxylating (EC 1.1.1.44)
S-Adenosyl-L-methionine + Tetrahydropteroyltri-L-glutamate => S-Adenosyl-homocysteine + H+ + 5-Methyltetrahydropteroyltri-L-glutamate (rxn11944; conditional)
  requires: 5-methyltetrahydropteroyltriglutamate--homocysteine methyltransferase (EC 2.1.1.14)
H2O + ala-L-asp-L <=> L-Alanine + L-Aspartate (rxn12633; conditional)
  requires: Methionine aminopeptidase (EC 3.4.11.18) OR Cytosol aminopeptidase PepA (EC 3.4.11.1) OR Aminopeptidase YpdF (MP-, MA-, MS-, AP-, NP- specific) OR Membrane alanine aminopeptidase N (EC 3.4.11.2) OR Aminoacyl-histidine dipeptidase (Peptidase D) (EC 3.4.13.3) OR Isoaspartyl aminopeptidase (EC 3.4.19.5) OR Peptidase B (EC 3.4.11.23) OR Asp-X dipeptidase
L-Alanine [extracellular] + Na+ [extracellular] <=> L-Alanine [cytosol] + Na+ [cytosol] (rxn05215; conditional)
  requires: Sodium:alanine symporter family protein
H+ [cytosol] + Na+ [extracellular] <=> H+ [extracellular] + Na+ [cytosol] (rxn05209; conditional)
  requires: Na(+) H(+) antiporter subunit G (TC 2.A.63.1.3) OR sodium/hydrogen exchanger family protein OR Na(+) H(+) antiporter subunit F (TC 2.A.63.1.3) OR Na(+) H(+) antiporter subunit A (TC 2.A.63.1.3) OR Na(+) H(+) antiporter subunit B (TC 2.A.63.1.3) OR NA+/H+ antiporter NapA OR Na+/H+ antiporter NhaA type OR Na(+) H(+) antiporter subunit C (TC 2.A.63.1.3) OR Na+/H+ antiporter OR Na(+) H(+) antiporter subunit D (TC 2.A.63.1.3) OR Na(+) H(+) antiporter subunit E (TC 2.A.63.1.3) OR Na+/H+ antiporter NhaP OR Na+/H+ antiporter NhaA OR Na+/H+ antiporter NhaD and related arsenite permeases OR NhaP-type Na+/H+ or K+/H+ antiporter OR Na+/H+ antiporter, CPA1 family OR probable Na+/H+ antiporter, CPA1 family OR sodium/proton antiporter OR plasma membrane sodium ion/proton antiporter Sod2 OR Na+/H+ antiporter family protein OR Na+/H+ antiporter Nhas3 OR Na+/H+-exchanging protein (Na+/H+ antiporter) OR probable Na/H+ antiporter OR Na(+) H(+) antiporter subunit G (TC 2.A.63.1.2) OR Multisubunit Na+/H+ antiporter, MnhC subunit OR Na+/H+ antiporter precursor OR NapA-2 Na+/H+ antiporter OR Na(+) H(+) antiporter subunit D (TC 2.A.63.1.2) OR Multisubunit-sodium/proton-antiporter-like complex, protein F OR Multisubunit-sodium/proton-antiporter-like complex, protein X OR Na+/H+ antiporter subunit OR putative Na+/H+ antiporter subunit OR Na(+) H(+) antiporter subunit E (TC 2.A.63.1.2) OR Na+/H+ antiporter, ortholog YQKI B.subtilis OR Na(+) H(+) antiporter subunit F (TC 2.A.63.1.2) OR Na+ or Li+/H+ antiporter NhaB OR Inner membrane protein YrbG, predicted calcium/sodium:proton antiporter OR Multisubunit-sodium/proton-antiporter-like complex, protein D OR Na(+) H(+) antiporter subunit B (TC 2.A.63.1.2) OR NA+/H+ antiporter (napA), putative OR Multisubunit-sodium/proton-antiporter-like complex, protein B OR Multisubunit-sodium/proton-antiporter-like complex, protein C OR Putative multicomponent Na+:H+ antiporter subunit B OR Na(+) H(+) antiporter subunit C (TC 2.A.63.1.2) OR COG1757: Na+/H+ antiporter OR Na+/H+ antiporter involved in sodium and potassium efflux through the plasma membrane OR Putative multicomponent Na+:H+ antiporter subunit C OR Multisubunit-sodium/proton-antiporter-like complex, protein E OR Na+/H+ antiporter NhaD and related arsenite permeases-like OR NhaC, Na+/H+ antiporter OR Na+/H+ antiporter NhaC OR multisubunit Na+/H+ antiporter, MnhB subunit OR Multisubunit Na+/H+ antiporter, MnhF subunit OR Na+/H+ antiporter NhaB OR Na+/H+ antiporter NhaD type OR Na+/H+ antiporter MnhB subunit-related protein OR Na(+) H(+) antiporter subunit A (TC 2.A.63.1.2) OR Na+/H+ antiporter NapA-like protein OR Na+/H+ antiporter cdu2 OR Multisubunit-sodium/proton-antiporter-like complex, protein G OR putative Na+/H+ antiporter OR Na+/H+ antiporter-like protein OR Na+/H+ antiporter, putative OR Na+/H+ antiporter, NhaP family OR NhaP-type Na+/H+ and K+/H+ antiporter OR putative sodium/proton antiporter OR probable sodium/proton antiporter OR NhaP-type Na+/H+ and K+/H+ antiporters
L-Glutamate [extracellular] + Na+ [extracellular] <=> L-Glutamate [cytosol] + Na+ [cytosol] (rxn05298; conditional)
  requires: Sodium/glutamate symport protein OR Proton/sodium-glutamate symport protein OR Sodium/glutamate symporter
L-Glutamate + H+ + L-3-Cyanoalanine => H2O + CO2 + gamma-Glutamyl-3-aminopropiononitrile (rxn02792; conditional)
  requires: Gamma-glutamyltranspeptidase (EC 2.3.2.2)
H2O + gly-glu-L <=> L-Glutamate + Glycine (rxn12634; conditional)
  requires: Methionine aminopeptidase (EC 3.4.11.18) OR Cytosol aminopeptidase PepA (EC 3.4.11.1) OR Aminopeptidase YpdF (MP-, MA-, MS-, AP-, NP- specific) OR Membrane alanine aminopeptidase N (EC 3.4.11.2) OR Aminoacyl-histidine dipeptidase (Peptidase D) (EC 3.4.13.3) OR Isoaspartyl aminopeptidase (EC 3.4.19.5) OR Peptidase B (EC 3.4.11.23) OR Asp-X dipeptidase
H2O + Gly-Met <=> Glycine + L-Methionine (rxn12635; conditional)
  requires: Methionine aminopeptidase (EC 3.4.11.18) OR Cytosol aminopeptidase PepA (EC 3.4.11.1) OR Aminopeptidase YpdF (MP-, MA-, MS-, AP-, NP- specific) OR Membrane alanine aminopeptidase N (EC 3.4.11.2) OR Aminoacyl-histidine dipeptidase (Peptidase D) (EC 3.4.13.3) OR Isoaspartyl aminopeptidase (EC 3.4.19.5) OR Peptidase B (EC 3.4.11.23) OR Asp-X dipeptidase
H2O + H+ + met-L-ala-L <=> L-Alanine + L-Methionine (rxn12636; conditional)
  requires: Methionine aminopeptidase (EC 3.4.11.18) OR Cytosol aminopeptidase PepA (EC 3.4.11.1) OR Aminopeptidase YpdF (MP-, MA-, MS-, AP-, NP- specific) OR Membrane alanine aminopeptidase N (EC 3.4.11.2) OR Aminoacyl-histidine dipeptidase (Peptidase D) (EC 3.4.13.3) OR Isoaspartyl aminopeptidase (EC 3.4.19.5) OR Peptidase B (EC 3.4.11.23) OR Asp-X dipeptidase
H2O + L-alanylglycine <=> Glycine + L-Alanine (rxn12641; conditional)
  requires: Methionine aminopeptidase (EC 3.4.11.18) OR Cytosol aminopeptidase PepA (EC 3.4.11.1) OR Aminopeptidase YpdF (MP-, MA-, MS-, AP-, NP- specific) OR Membrane alanine aminopeptidase N (EC 3.4.11.2) OR Aminoacyl-histidine dipeptidase (Peptidase D) (EC 3.4.13.3) OR Isoaspartyl aminopeptidase (EC 3.4.19.5) OR Peptidase B (EC 3.4.11.23) OR Asp-X dipeptidase
H2O + Ala-His <=> L-Alanine + L-Histidine (rxn12642; conditional)
  requires: Methionine aminopeptidase (EC 3.4.11.18) OR Cytosol aminopeptidase PepA (EC 3.4.11.1) OR Aminopeptidase YpdF (MP-, MA-, MS-, AP-, NP- specific) OR Membrane alanine aminopeptidase N (EC 3.4.11.2) OR Aminoacyl-histidine dipeptidase (Peptidase D) (EC 3.4.13.3) OR Isoaspartyl aminopeptidase (EC 3.4.19.5) OR Peptidase B (EC 3.4.11.23) OR Asp-X dipeptidase
H2O + gly-asp-L <=> Glycine + L-Aspartate (rxn12637; conditional)
  requires: Methionine aminopeptidase (EC 3.4.11.18) OR Cytosol aminopeptidase PepA (EC 3.4.11.1) OR Aminopeptidase YpdF (MP-, MA-, MS-, AP-, NP- specific) OR Membrane alanine aminopeptidase N (EC 3.4.11.2) OR Aminoacyl-histidine dipeptidase (Peptidase D) (EC 3.4.13.3) OR Isoaspartyl aminopeptidase (EC 3.4.19.5) OR Peptidase B (EC 3.4.11.23) OR Asp-X dipeptidase
L-Aspartate [extracellular] + H+ [extracellular] <=> L-Aspartate [cytosol] + H+ [cytosol] (rxn05217; conditional)
  requires: Glutamate-aspartate carrier protein OR Proton/aspartate symporter OR Proton/glutamate symporter OR Aspartate-proton symporter OR Proton/aspartate symport protein
H2O + gly-pro-L => Glycine + L-Proline (rxn12638; conditional)
  requires: Methionine aminopeptidase (EC 3.4.11.18) OR Cytosol aminopeptidase PepA (EC 3.4.11.1) OR Aminopeptidase YpdF (MP-, MA-, MS-, AP-, NP- specific) OR Membrane alanine aminopeptidase N (EC 3.4.11.2) OR Aminoacyl-histidine dipeptidase (Peptidase D) (EC 3.4.13.3) OR Isoaspartyl aminopeptidase (EC 3.4.19.5) OR Peptidase B (EC 3.4.11.23) OR Asp-X dipeptidase
H2O + Ala-Gln <=> L-Alanine + L-Glutamine (rxn12639; conditional)
  requires: Cytosol aminopeptidase PepA (EC 3.4.11.1) OR Aminopeptidase YpdF (MP-, MA-, MS-, AP-, NP- specific) OR Membrane alanine aminopeptidase N (EC 3.4.11.2) OR Peptidase B (EC 3.4.11.23)
H2O + ala-L-glu-L <=> L-Glutamate + L-Alanine (rxn12640; conditional)
  requires: Methionine aminopeptidase (EC 3.4.11.18) OR Cytosol aminopeptidase PepA (EC 3.4.11.1) OR Aminopeptidase YpdF (MP-, MA-, MS-, AP-, NP- specific) OR Membrane alanine aminopeptidase N (EC 3.4.11.2) OR Aminoacyl-histidine dipeptidase (Peptidase D) (EC 3.4.13.3) OR Isoaspartyl aminopeptidase (EC 3.4.19.5) OR Peptidase B (EC 3.4.11.23) OR Asp-X dipeptidase
H2O + Ala-Leu => L-Alanine + L-Leucine (rxn12643; conditional)
  requires: Methionine aminopeptidase (EC 3.4.11.18) OR Cytosol aminopeptidase PepA (EC 3.4.11.1) OR Aminopeptidase YpdF (MP-, MA-, MS-, AP-, NP- specific) OR Membrane alanine aminopeptidase N (EC 3.4.11.2) OR Aminoacyl-histidine dipeptidase (Peptidase D) (EC 3.4.13.3) OR Isoaspartyl aminopeptidase (EC 3.4.19.5) OR Peptidase B (EC 3.4.11.23) OR Asp-X dipeptidase
H+ [extracellular] + L-Leucine [extracellular] <=> H+ [cytosol] + L-Leucine [cytosol] (rxn05243; conditional)
  requires: Branched-chain amino acid transport system carrier protein OR branched-chain amino acid transport
H2O + ala-L-Thr-L <=> L-Alanine + L-Threonine (rxn12644; conditional)
  requires: Methionine aminopeptidase (EC 3.4.11.18) OR Cytosol aminopeptidase PepA (EC 3.4.11.1) OR Aminopeptidase YpdF (MP-, MA-, MS-, AP-, NP- specific) OR Membrane alanine aminopeptidase N (EC 3.4.11.2) OR Aminoacyl-histidine dipeptidase (Peptidase D) (EC 3.4.13.3) OR Isoaspartyl aminopeptidase (EC 3.4.19.5) OR Peptidase B (EC 3.4.11.23) OR Asp-X dipeptidase
H2O + gly-asn-L <=> Glycine + L-Asparagine (rxn12645; conditional)
  requires: Methionine aminopeptidase (EC 3.4.11.18) OR Cytosol aminopeptidase PepA (EC 3.4.11.1) OR Aminopeptidase YpdF (MP-, MA-, MS-, AP-, NP- specific) OR Membrane alanine aminopeptidase N (EC 3.4.11.2) OR Aminoacyl-histidine dipeptidase (Peptidase D) (EC 3.4.13.3) OR Isoaspartyl aminopeptidase (EC 3.4.19.5) OR Peptidase B (EC 3.4.11.23) OR Asp-X dipeptidase
H+ [extracellular] + L-Asparagine [extracellular] <=> H+ [cytosol] + L-Asparagine [cytosol] (rxn05508; conditional)
  requires: L-asparagine permease
H2O + Gly-Gln <=> Glycine + L-Glutamine (rxn12646; conditional)
  requires: Methionine aminopeptidase (EC 3.4.11.18) OR Cytosol aminopeptidase PepA (EC 3.4.11.1) OR Aminopeptidase YpdF (MP-, MA-, MS-, AP-, NP- specific) OR Membrane alanine aminopeptidase N (EC 3.4.11.2) OR Aminoacyl-histidine dipeptidase (Peptidase D) (EC 3.4.13.3) OR Isoaspartyl aminopeptidase (EC 3.4.19.5) OR Peptidase B (EC 3.4.11.23) OR Asp-X dipeptidase
H2O + Gly-Cys <=> Glycine + L-Cysteine (rxn12844; conditional)
  requires: Methionine aminopeptidase (EC 3.4.11.18) OR Cytosol aminopeptidase PepA (EC 3.4.11.1) OR Aminopeptidase YpdF (MP-, MA-, MS-, AP-, NP- specific) OR Membrane alanine aminopeptidase N (EC 3.4.11.2) OR Aminoacyl-histidine dipeptidase (Peptidase D) (EC 3.4.13.3) OR Isoaspartyl aminopeptidase (EC 3.4.19.5) OR Peptidase B (EC 3.4.11.23) OR Asp-X dipeptidase
Succinate + H+ + Cystathionine <=> L-Cysteine + O-Succinyl-L-homoserine (rxn01816; conditional)
  requires: Cystathionine gamma-synthase (EC 2.5.1.48)
H2O + Gly-Leu <=> Glycine + L-Leucine (rxn12845; conditional)
  requires: Methionine aminopeptidase (EC 3.4.11.18) OR Cytosol aminopeptidase PepA (EC 3.4.11.1) OR Aminopeptidase YpdF (MP-, MA-, MS-, AP-, NP- specific) OR Membrane alanine aminopeptidase N (EC 3.4.11.2) OR Aminoacyl-histidine dipeptidase (Peptidase D) (EC 3.4.13.3) OR Isoaspartyl aminopeptidase (EC 3.4.19.5) OR Peptidase B (EC 3.4.11.23) OR Asp-X dipeptidase
H2O + Gly-Phe <=> Glycine + L-Phenylalanine (rxn12846; conditional)
  requires: Methionine aminopeptidase (EC 3.4.11.18) OR Cytosol aminopeptidase PepA (EC 3.4.11.1) OR Aminopeptidase YpdF (MP-, MA-, MS-, AP-, NP- specific) OR Membrane alanine aminopeptidase N (EC 3.4.11.2) OR Aminoacyl-histidine dipeptidase (Peptidase D) (EC 3.4.13.3) OR Isoaspartyl aminopeptidase (EC 3.4.19.5) OR Peptidase B (EC 3.4.11.23) OR Asp-X dipeptidase
H2O + Gly-Tyr <=> Glycine + L-Tyrosine (rxn12847; conditional)
  requires: Methionine aminopeptidase (EC 3.4.11.18) OR Cytosol aminopeptidase PepA (EC 3.4.11.1) OR Aminopeptidase YpdF (MP-, MA-, MS-, AP-, NP- specific) OR Membrane alanine aminopeptidase N (EC 3.4.11.2) OR Aminoacyl-histidine dipeptidase (Peptidase D) (EC 3.4.13.3) OR Isoaspartyl aminopeptidase (EC 3.4.19.5) OR Peptidase B (EC 3.4.11.23) OR Asp-X dipeptidase
ATP + L-Tyrosine + L-Cysteine + 1-deoxy-D-xylulose5-phosphate => H2O + CO2 + PPi + AMP + L-Alanine + 2 H+ + 4-Methyl-5--2-phosphoethyl-thiazole + 4-Hydroxy-benzylalcohol (rxn09310; conditional)
H2O [cytosol] + ATP [cytosol] + Xylose [extracellular] => ADP [cytosol] + Phosphate [cytosol] + H+ [cytosol] + Xylose [cytosol] (rxn05167; conditional)
  requires: D-xylose transport ATP-binding protein XylG AND Xylose ABC transporter, periplasmic xylose-binding protein XylF AND Xylose ABC transporter, permease protein XylH AND Xylose ABC transporter, permease protein 2 AND Xylose ABC transporter, permease component 2 AND Xylose ABC transporter permease protein AND Xylose ABC transporter, substrate-binding component AND D-xylose ABC transporter, ATP-binding protein XylG AND D-xylose ABC transporter, substrate-binding protein XylF AND Xylose ABC transporter, ATP-binding component AND D-xylose ABC transporter, permease protein XylH AND Xylose ABC transporter, permease component AND Xylose ABC transporter, permease protein 1
H+ [extracellular] + Xylose [extracellular] <=> H+ [cytosol] + Xylose [cytosol] (rxn05671; conditional)
  requires: Arabinose-proton symporter OR Xyloside transporter XynT OR (D-xylose proton-symporter XylT AND D-xylose proton-symporter XylE)
H2O [cytosol] + ATP [cytosol] + Ni2+ [extracellular] => ADP [cytosol] + Phosphate [cytosol] + H+ [cytosol] + Ni2+ [cytosol] (rxn05174; conditional)
  requires: HoxN/HupN/NixA family nickel/cobalt transporter OR (Nickel ABC transporter, permease protein NikB (TC 3.A.1.5.3) AND Nickel ABC transporter, permease protein NikC2 (TC 3.A.1.5.3) AND Nickel ABC transporter, substrate-binding protein NikA (TC 3.A.1.5.3) AND Nickel transport ATP-binding protein nikE2 (TC 3.A.1.5.3) AND ABC transporter, ATP-binding protein (cluster 5, nickel/peptides/opines) AND Nickel ABC transporter, ATP-binding protein NikE2 (TC 3.A.1.5.3) AND Nickel ABC transporter, periplasmic nickel-binding protein NikA (TC 3.A.1.5.3) AND Nickel transport system permease protein nikC (TC 3.A.1.5.3) AND Nickel ABC transporter, ATP-binding protein NikE (TC 3.A.1.5.3) AND Nickel ABC transporter, permease protein NikB2 (TC 3.A.1.5.3) AND ABC transporter, permease protein 1 MA0842 (cluster 5, nickel/peptides/opines) AND Nickel ABC transporter, ATP-binding protein NikD2 (TC 3.A.1.5.3) AND Nickel transport system permease protein nikB (TC 3.A.1.5.3) AND Nickel ABC transporter, periplasmic nickel-binding protein nikA2 (TC 3.A.1.5.3) AND Nickel ABC transporter, permease protein NikC (TC 3.A.1.5.3) AND ABC transporter, permease protein 2 (cluster 5, nickel/peptides/opines) AND Nickel ABC transporter, ATP-binding protein NikD (TC 3.A.1.5.3) AND Nickel transport system permease protein nikB2 (TC 3.A.1.5.3) AND Nickel transport ATP-binding protein nikD2 (TC 3.A.1.5.3) AND Nickel transport ATP-binding protein nikE (TC 3.A.1.5.3) AND ABC transporter, permease protein 1 (cluster 5, nickel/peptides/opines) AND Nickel transport system permease protein nikC2 (TC 3.A.1.5.3) AND Nickel transport ATP-binding protein nikD (TC 3.A.1.5.3) AND Nickel ABC transporter periplasmic component NikK AND Nickel ABC transporter, substrate-binding protein NikA2 (TC 3.A.1.5.3))
H+ [extracellular] + Guanosine [extracellular] <=> H+ [cytosol] + Guanosine [cytosol] (rxn05204; conditional)
  requires: Nucleoside permease nupG OR Nucleoside:H+ symporter:Major facilitator superfamily MFS_1 OR Nucleoside:H+ symporter:Major facilitator superfamily OR nucleoside:H+ symporter
H+ [extracellular] + Citrate [extracellular] <=> H+ [cytosol] + Citrate [cytosol] (rxn05211; conditional)
  requires: Citrate transporter OR L-malate or citrate/H+ symporter CimH (TC 2.A.24.2.4) OR Citrate-proton symporter OR Citrate/H+ symporter of CitMHS family
D-Glucose [extracellular] + H+ [cytosol] + D-Mannose [cytosol] <=> D-Glucose [cytosol] + H+ [extracellular] + D-Mannose [extracellular] (rxn05225; conditional)
  requires: Glucose/mannose:H+ symporter GlcP
D-Glucose [extracellular] + H+ [extracellular] => D-Glucose [cytosol] + H+ [cytosol] (rxn05573; conditional)
  requires: Glucose/mannose:H+ symporter GlcP OR Homolog of fucose/glucose/galactose permeases OR Glucose:proton symporter GlcU
H+ [extracellular] + L-Isoleucine [extracellular] <=> H+ [cytosol] + L-Isoleucine [cytosol] (rxn05244; conditional)
  requires: Branched-chain amino acid transport system carrier protein OR branched-chain amino acid transport
Phosphate [extracellular] + 3 Na+ [extracellular] => Phosphate [cytosol] + 3 Na+ [cytosol] (rxn05313; conditional)
  requires: Sodium-dependent phosphate transporter
H2O [cytosol] + ATP [cytosol] + Na+ [cytosol] => ADP [cytosol] + Phosphate [cytosol] + H+ [cytosol] + Na+ [extracellular] (rxn05622; conditional)
  requires: catalyses ATP-dependent electrogenic Na+ extrusion without mechanistically coupled H+ or K+ uptake
Ca2+ [cytosol] + H+ [extracellular] <=> Ca2+ [extracellular] + H+ [cytosol] (rxn05514; conditional)
  requires: Calcium/proton antiporter OR calcium/proton exchanger OR Inner membrane protein YrbG, predicted calcium/sodium:proton antiporter OR putative calcium/proton antiporter OR Ca2+/H+ antiporter OR calcium/proton antiporter, putative OR calcium/proton antiporter, CaCA family
H2O [cytosol] + ATP [cytosol] + Cd2+ [cytosol] => ADP [cytosol] + Phosphate [cytosol] + H+ [cytosol] + Cd2+ [extracellular] (rxn05516; conditional)
  requires: Lead, cadmium, zinc and mercury transporting ATPase (EC 3.6.3.3) (EC 3.6.3.5)
H+ [extracellular] + chromate [cytosol] <=> H+ [cytosol] + chromate [extracellular] (rxn05526; conditional)
  requires: Chromate transport protein
H+ [extracellular] + GABA [extracellular] <=> H+ [cytosol] + GABA [cytosol] (rxn05564; conditional)
  requires: gamma-aminobutyrate (GABA) permease
H+ [extracellular] + Galactose [extracellular] <=> H+ [cytosol] + Galactose [cytosol] (rxn05566; conditional)
  requires: Arabinose-proton symporter OR Homolog of fucose/glucose/galactose permeases OR Galactose-proton symport
H2O [cytosol] + ATP [cytosol] + LACT [extracellular] => ADP [cytosol] + Phosphate [cytosol] + H+ [cytosol] + LACT [cytosol] (rxn05598; conditional)
  requires: Predicted rhamnose oligosaccharide ABC transport system, permease component 2 AND Predicted rhamnose oligosaccharide ABC transport system, substrate-binding component AND Predicted rhamnose oligosaccharide ABC transport system, permease component
H+ [extracellular] + D-Mannose [extracellular] <=> H+ [cytosol] + D-Mannose [cytosol] (rxn05611; conditional)
  requires: Glucose/mannose:H+ symporter GlcP
H+ [extracellular] + L-Valine [extracellular] <=> H+ [cytosol] + L-Valine [cytosol] (rxn05669; conditional)
  requires: Branched-chain amino acid transport system carrier protein OR branched-chain amino acid transport
ATP + H2CO3 + Holo-[carboxylase] => ADP + Phosphate + H+ + Carboxybiotin-carboxyl-carrier protein (rxn06672; conditional)
  requires: Biotin-protein ligase (EC 6.3.4.15) AND Biotin carboxyl carrier protein of acetyl-CoA carboxylase AND Biotin operon repressor AND Biotin carboxylase of acetyl-CoA carboxylase (EC 6.3.4.14)
Acetyl-CoA + Carboxybiotin-carboxyl-carrier protein => Malonyl-CoA + Holo-[carboxylase] (rxn06673; conditional)
  requires: Acetyl-coenzyme A carboxyl transferase alpha chain (EC 6.4.1.2) AND Acetyl-coenzyme A carboxyl transferase beta chain (EC 6.4.1.2)
NAD + CoA + 2-Oxoglutarate => NADH + CO2 + Succinyl-CoA (rxn08094; conditional)
L-Serine + CDP-1,2-didodecanoylglycerol => CMP + 2 H+ + phosphatidylserine didodecanoyl (rxn09205; conditional)
  requires: CDP-diacylglycerol--serine O-phosphatidyltransferase (EC 2.7.8.8)
L-Serine + CDP-1,2-ditetradecanoylglycerol => CMP + 2 H+ + phosphatidylserine ditetradecanoyl (rxn09206; conditional)
  requires: CDP-diacylglycerol--serine O-phosphatidyltransferase (EC 2.7.8.8)
L-Serine + CDP-1,2-ditetradec-7-enoylglycerol => CMP + 2 H+ + phosphatidylserine ditetradec-7-enoyl (rxn09207; conditional)
  requires: CDP-diacylglycerol--serine O-phosphatidyltransferase (EC 2.7.8.8)
L-Serine + CDP-1,2-dihexadecanoylglycerol => CMP + 2 H+ + phosphatidylserine dihexadecanoyl (rxn09208; conditional)
  requires: CDP-diacylglycerol--serine O-phosphatidyltransferase (EC 2.7.8.8)
L-Serine + CDP-1,2-dihexadec-9-enoylglycerol => CMP + 2 H+ + phosphatidylserine dihexadec-9-enoyl (rxn09209; conditional)
  requires: CDP-diacylglycerol--serine O-phosphatidyltransferase (EC 2.7.8.8)
L-Serine + CDP-1,2-dioctadecanoylglycerol => CMP + 2 H+ + phosphatidylserine dioctadecanoyl (rxn09210; conditional)
  requires: CDP-diacylglycerol--serine O-phosphatidyltransferase (EC 2.7.8.8)
L-Serine + CDP-1,2-dioctadec-11-enoylglycerol => CMP + 2 H+ + phosphatidylserine dioctadec-11-enoyl (rxn09211; conditional)
  requires: CDP-diacylglycerol--serine O-phosphatidyltransferase (EC 2.7.8.8)
2-Oxoglutarate [cytosol] + L-Malate [extracellular] <=> 2-Oxoglutarate [extracellular] + L-Malate [cytosol] (rxn09699; conditional)
  requires: 2-oxoglutarate/malate translocator-like protein
Glycerol-3-phosphate + CDP-1,2-diisoheptadecanoylglycerol <=> CMP + Diisoheptadecanoylphosphatidylglycerophosphate (rxn10259; conditional)
  requires: CDP-diacylglycerol--glycerol-3-phosphate 3-phosphatidyltransferase (EC 2.7.8.5)
Glycerol-3-phosphate + CDP-1,2-dianteisoheptadecanoylglycerol <=> CMP + Dianteisoheptadecanoylphosphatidylglycerophosphate (rxn10260; conditional)
  requires: CDP-diacylglycerol--glycerol-3-phosphate 3-phosphatidyltransferase (EC 2.7.8.5)
Glycerol-3-phosphate + CDP-1,2-diisotetradecanoylglycerol <=> CMP + Diisotetradecanoylphosphatidylglycerophosphate (rxn10261; conditional)
  requires: CDP-diacylglycerol--glycerol-3-phosphate 3-phosphatidyltransferase (EC 2.7.8.5)
Glycerol-3-phosphate + CDP-1,2-diisopentadecanoylglycerol <=> CMP + Diisopentadecanoylphosphatidylglycerophosphate (rxn10262; conditional)
  requires: CDP-diacylglycerol--glycerol-3-phosphate 3-phosphatidyltransferase (EC 2.7.8.5)
Glycerol-3-phosphate + CDP-1,2-dianteisopentadecanoylglycerol <=> CMP + Dianteisopentadecanoylphosphatidylglycerophosphate (rxn10263; conditional)
  requires: CDP-diacylglycerol--glycerol-3-phosphate 3-phosphatidyltransferase (EC 2.7.8.5)
Glycerol-3-phosphate + CDP-1,2-diisohexadecanoylglycerol <=> CMP + Diisohexadecanoylphosphatidylglycerophosphate (rxn10264; conditional)
  requires: CDP-diacylglycerol--glycerol-3-phosphate 3-phosphatidyltransferase (EC 2.7.8.5)
H2O [cytosol] + ATP [cytosol] + Pb [cytosol] => ADP [cytosol] + Phosphate [cytosol] + H+ [cytosol] + Pb [extracellular] (rxn10344; conditional)
  requires: Lead, cadmium, zinc and mercury transporting ATPase (EC 3.6.3.3) (EC 3.6.3.5)
H+ [extracellular] + Citrate-Mg [extracellular] <=> H+ [cytosol] + Citrate-Mg [cytosol] (rxn10855; conditional)
  requires: Magnesium citrate secondary transporter
NH3 [extracellular] + K+ [cytosol] <=> NH3 [cytosol] + K+ [extracellular] (rxn10868; conditional)